A drug

[Properties]
* Formula: C27H27N9O6. NH3
* Exact mass: 590.2350
* Mol weight: 590.59

[Efficacy]
* Antineoplastic, Antimetabolite

[Targets]
* DHFR

[Pathways of the targets]
* One carbon pool by folate (hsa00670)
* Folate biosynthesis (hsa00790)

[Class]
* Antineoplastic
* DG02018  Antimetabolite
* DG01978  Folic acid analog

The drug described above: Talotrexin ammonium (USAN)
KEGG drug D05999

[Classification]
* Drug groups > Antineoplastic > DG02018  Antimetabolite > DG01978  Folic acid analog
* Target-based classification of drugs > Enzymes > Oxidoreductases (EC1) > Dihydrofolate reductase > DHFR

[Cross-references]
* CAS: 648420-92-2
* PubChem: 47207657
* LigandBox: D05999
